MRPS25 (mitochondrial ribosomal protein S25)
Signalling relations curated in SPIKE. Organism: Homo sapiens.

Interacts with: DDX56 (IP) [PMID 17353931]; DDX21 (IP) [PMID 17353931]